EC 3.1.3.48: protein-tyrosine-phosphatase (BRENDA) (part 25 of 26)
Reaction: [a protein]-tyrosine phosphate + H2O = [a protein]-tyrosine + phosphate

Protein in Streptomyces coelicolor: A3(2), GenBank U37580 [Li 1996]
Substrates and products in Streptomyces coelicolor: 4-nitrophenyl phosphate + H2O -> 4-nitrophenol + phosphate [Li 1996]; phosphotyrosine + H2O -> tyrosine + phosphate [Li 1996]; TSTEPQpYQPGENL + H2O -> TSTEPQYQPGENL + phosphate [Li 1996]
Inhibitors (-) in Streptomyces coelicolor: dephostatin [Li 1996]; H3VO4 [Li 1996]; iodoacetate [Li 1996]; Phenylarsine oxide [Li 1996]
KM in Streptomyces coelicolor: 0.00485 mM for 4-nitrophenyl phosphate [Li 1996]; 2.7 mM for phosphotyrosine [Li 1996]
Subunits in Streptomyces coelicolor: x * 18258, calculation from the sequence of the fusion protein [Li 1996]; x * 21000, SDS-PAGE [Li 1996]
Molecular weight in Streptomyces coelicolor: 18258 Da (x * 18258, calculation from the sequence of the fusion protein) [Li 1996]; 21000 Da (x * 21000, SDS-PAGE) [Li 1996]
Cloning in Streptomyces coelicolor: expression in Escherichia coli [Li 1996]
Names used in Streptomyces coelicolor: PtpA [Li 1996]

Protein in Saccharolobus solfataricus: studied in [Chu 2007]
Substrates and products in Saccharolobus solfataricus: ApYR + H2O -> AYR + phosphate [Chu 2007]; phosphoserine and phosphothreonine are no substrates [Chu 2007]; NKpYGN + H2O -> NKYGN + phosphate [Chu 2007]; p-nitrophenyl phosphate + H2O -> p-nitrophenol + phosphate [Chu 2007]; phosphotyrosine + H2O -> tyrosine + phosphate [Chu 2007]
Variants in Saccharolobus solfataricus: C96S (inactive) [Chu 2007]
pH optimum in Saccharolobus solfataricus: 4.5 [Chu 2007]
Temperature optimum in Saccharolobus solfataricus: 90 °C [Chu 2007]
Crystal structure in Saccharolobus solfataricus: hanging drop vapour diffusion method with 0.1M citrate (pH 5.5) and 20% PEG 3000 [Chu 2007]
Cloning in Saccharolobus solfataricus: expressed in Escherichia coli BL21 cells [Chu 2007]
Purification in Saccharolobus solfataricus: Ni-NTA column chromatography [Chu 2007]
Names used in Saccharolobus solfataricus: DSP [Chu 2007]; dual-specificity protein phosphatase [Chu 2007]; protein tyrosine phosphatase 1B [Chu 2007]; PTP1B [Chu 2007]

Protein in Dictyostelium discoideum: studied in [Araki 2008]
Natural substrates and products in Dictyostelium discoideum: STATc becomes tyrosine phosphorylated and accumulates in the nucleus when Dictyostelium cells are exposed to the prestalk cell inducer Differentiation inducing factor 1, DIF-1, or are subjected to hyperosmotic stress [Araki 2008]; phosphorylated STAT1c + H2O -> STAT1c + phosphate (mode of STAT activation, whereby serine-threonine phosphorylation of the cognate protein tyrosine phosphatase PTP3 results in the inhibition of its activity, shifting the phosphorylation-dephosphorylation equilibrium in favour of phosphorylation, overview) [Araki 2008]
Substrates and products in Dictyostelium discoideum: 4-nitrophenyl phosphate + H2O -> 4-nitrophenol + phosphate [Araki 2008]; phosphorylated STAT1c + H2O -> STAT1c + phosphate [Araki 2008]
Inhibitors (-) in Dictyostelium discoideum: Differentiation inducing factor 1 (DIF-1, inhibits PTP3 by induction of serine-threonine phosphorylation of PTP3) [Araki 2008]; hyperosmotic stress inhibits PTP3. Overexpression of a dominant inhibitor of PTP3 leads to constitutive tyrosine phosphorylation and ectopic nuclear localisation of STATc [Araki 2008]; pervanadate [Araki 2008]; sorbitol [Araki 2008]
Source tissue in Dictyostelium discoideum: AX-2 cell [Araki 2008]
Post-translational modification in Dictyostelium discoideum: phosphoprotein (serine-threonine phosphorylation inhibits PTP3, is induced by DIF-1) [Araki 2008]
Variants in Dictyostelium discoideum: C649S (construction of a myc-tagged PTP3DELTAC649S mutant) [Araki 2008]; overexpression of PTP3 inhibits nuclear accumulation of STATc at the slug stage [Araki 2008]
pH optimum in Dictyostelium discoideum: 8 (assay at, substrate 4-nitrophenyl phosphate) [Araki 2008]
Names used in Dictyostelium discoideum: protein tyrosine phosphatase [Araki 2008]; PTP3 [Araki 2008]

Protein in Escherichia coli: pphA (P55798) [Janczarek 2018]; wzb (P0AAB2) [Temel 2013]
Natural substrates and products in Escherichia coli: [a protein]-tyrosine phosphate + H2O -> [a protein]-tyrosine + phosphate [Janczarek 2018]
Substrates and products in Escherichia coli: the enzyme is a dual-specificity Ser/Thr/Tyr phosphatase also exhibiting the activity of EC 3.1.3.16 [Janczarek 2018]; [casein]-tyrosine phosphate + H2O -> [casein]-tyrosine + phosphate [Janczarek 2018]; [myelin basic protein]-tyrosine phosphate + H2O -> [myelin basic protein]-tyrosine + phosphate [Janczarek 2018]; [Wzb]-tyrosine phosphate + H2O -> [Wzb]-tyrosine + phosphate (Wzb i.e. bacterial tyrosine kinase) [Temel 2013]
Function in Escherichia coli: physiological function (reversible phosphorylation is a key mechanism that enables bacteria to sense and respond to changing environmental conditions. Enzyme PrpA is a PPP phosphatase) [Janczarek 2018]; metabolism (regulatory interaction of tyrosine kinase Wzc, and its opposing tyrosine phosphatase, Wzb. The phosphatase Wzb utilizes a surface distal to the catalytic elements of the kinase, Wzc, to dock onto its catalytic domain WzcCD. WzcCD binds in a fashion largely independent of the C-terminal tyrosine cluster near the Wzb catalytic site, inducing allosteric changes therein. YC dephosphorylation is proximity-mediated and reliant on the elevated concentration of phosphorylated YC near the Wzb active site resulting from WzcCD docking) [Temel 2013]
Names used in Escherichia coli: cf. EC 3.1.3.16 [Janczarek 2018]; pphA [Janczarek 2018]; Prp1 [Janczarek 2018]; PrpA [Janczarek 2018]; low molecular weight protein-tyrosine-phosphatase [Temel 2013]; Wzb [Temel 2013]

Protein in Acinetobacter johnsonii: studied in [Grangeasse 1998]
Substrates and products in Acinetobacter johnsonii: 4-nitrophenyl phosphate + H2O -> 4-nitrophenol + phosphate [Grangeasse 1998]; gastrin + H2O -> ? + phosphate (phosphorylated on tyrosine) [Grangeasse 1998]; hirudin + H2O -> ? + phosphate (hirudin from leech, phosphorylated on tyrosine) [Grangeasse 1998]; phosphotyrosine + H2O -> tyrosine + phosphate [Grangeasse 1998]
Inhibitors (-) in Acinetobacter johnsonii: H3VO4 [Grangeasse 1998]; iodoacetic acid [Grangeasse 1998]; molybdate [Grangeasse 1998]; N-ethylmaleimide [Grangeasse 1998]
KM in Acinetobacter johnsonii: 5 mM for 4-nitrophenyl phosphate [Grangeasse 1998]; 30 mM for phosphotyrosine [Grangeasse 1998]
Variants in Acinetobacter johnsonii: C10S (complete loss of activity) [Grangeasse 1998]; R16K (complete loss of activity) [Grangeasse 1998]
Cloning in Acinetobacter johnsonii: expression in Escherichia coli [Grangeasse 1998]

Protein in Plasmodium falciparum: studied in [Pendyala 2008]
Substrates and products in Plasmodium falciparum: 3-O-methylfluorescein phosphate + H2O -> 3-O-methylfluorescein + phosphate [Pendyala 2008]
Inhibitors (-) in Plasmodium falciparum: sodium orthovanadate (shows dose-dependent inhibition of PRL activity) [Pendyala 2008]
KM in Plasmodium falciparum: 0.16 mM for 3-O-methylfluorescein phosphate (in 50 mM sodium acetate (pH 5.5), 80 mM NaCl, 10 mM dithiothreitol, and 20% glycerol, at 22°C) [Pendyala 2008]
kcat in Plasmodium falciparum: 0.24 s-1 for 3-O-methylfluorescein phosphate (in 50 mM sodium acetate (pH 5.5), 80 mM NaCl, 10 mM dithiothreitol, and 20% glycerol, at 22°C) [Pendyala 2008]
Localisation in Plasmodium falciparum: endoplasmic reticulum [Pendyala 2008]; vacuole [Pendyala 2008]
Source tissue in Plasmodium falciparum: schizont [Pendyala 2008]
Molecular weight in Plasmodium falciparum: 25000 Da (SDS-PAGE) [Pendyala 2008]
Cloning in Plasmodium falciparum: expressed in Escherichia coli BL21(DE3) codon plus cells as GST fusion protein [Pendyala 2008]
Purification in Plasmodium falciparum: GST-bind affinity chromatography [Pendyala 2008]
Names used in Plasmodium falciparum: PRL [Pendyala 2008]; PRL-related protein tyrosine phosphatase [Pendyala 2008]; protein of regenerating liver-related protein tyrosine phosphatase [Pendyala 2008]

Protein in Yersinia enterolytica: studied in [Krishnamurthy 2008]
Inhibitors (-) in Yersinia enterolytica: auranofin (inhibition of cysteine-dependent protein tyrosine phosphatases) [Krishnamurthy 2008]; inhibitory potency of gold(I) complexes containing N-heterocyclic carbene ligands versus cysteine-dependent protein tyrosine phosphatases, reversible inhibhition, overview [Krishnamurthy 2008]; [(BzMeIm)Au(I)Cl] [Krishnamurthy 2008]; [(MeIm)Au(I)Cl] [Krishnamurthy 2008]; [(MeMeIm)Au(I)Cl] [Krishnamurthy 2008]; [(p-MeBzMeIm)Au(I)Cl] [Krishnamurthy 2008]
Source tissue in Yersinia enterolytica: commercial preparation [Krishnamurthy 2008]
pH optimum in Yersinia enterolytica: 6.5 (assay at) [Krishnamurthy 2008]
Temperature optimum in Yersinia enterolytica: 22 °C (assay at room temperature) [Krishnamurthy 2008]
Names used in Yersinia enterolytica: cysteine-dependent protein tyrosine phosphatase [Krishnamurthy 2008]; protein tyrosine phosphatase [Krishnamurthy 2008]; YopH [Krishnamurthy 2008]

Protein in Thermoplasma volcanium: studied in [Dahche 2009]
Substrates and products in Thermoplasma volcanium: 4-nitrophenyl phosphate + H2O -> p-nitrophenol + phosphate [Dahche 2009]; PPM displays little activity toward P-Ser/Thr histones [Dahche 2009]; phosphotyrosyl casein + H2O -> tyrosylcasein + phosphate [Dahche 2009]; phosphotyrosyl myelin basic protein + H2O -> tyrosyl-myelin basic protein + phosphate [Dahche 2009]; phosphotyrosyl reduced carboxyamidomethylated and maleylated lysozyme + H2O -> tyrosyl-reduced carboxyamidomethylated and maleylated lysozyme + phosphate [Dahche 2009]
Metals and ions in Thermoplasma volcanium: Mn2+ (Mn2+ supports catalysis) [Dahche 2009]; the inclusion of Mg2+, Ni2+, Ca2+, and Cu2+ along with Mn2+ has little effect on activity relative to that observed with Mn2+ alone [Dahche 2009]
Inhibitors (-) in Thermoplasma volcanium: Zn2+ (Zn2+ inhibits the enzyme irreversibly in a concentration-dependent manner) [Dahche 2009]
Cloning in Thermoplasma volcanium: expressed in Escherichia coli BL21-CodonPlus (DE3)-RIL cells [Dahche 2009]
Purification in Thermoplasma volcanium: S-protein agarose chromatography [Dahche 2009]
Names used in Thermoplasma volcanium: PPM (the recombinant protein exhibits protein-tyrosine phosphatase in addition to its predicted protein-serine/threonine phosphatase activity) [Dahche 2009]

Protein in Metarhizium anisopliae CQMa102: studied in [Li 2006]; A1X864 (i.e. Metarhizium acridum) [Zhang 2017]
Natural substrates and products in Metarhizium anisopliae CQMa102: [a protein]-tyrosine phosphate + H2O -> [a protein]-tyrosine + phosphate [Zhang 2017]
Substrates and products in Metarhizium anisopliae CQMa102: ATP + H2O -> ADP + phosphate (9.5% activity compared to TRDIpYETDYYRK) [Li 2006]; no activity against phytic acid, ADP, AMP, O-phospho-L-serine or O-phospho-L-threonine [Li 2006]; O-phospho-L-tyrosine + H2O -> L-tyrosine + phosphate [Li 2006]; p-nitrophenyl phosphate + H2O -> p-nitrophenol + phosphate (60.3% activity compared to TRDIpYETDYYRK) [Li 2006]; TRDIpYETDYYRK + H2O -> TRDIYETDYYRK + phosphate (100% activity) [Li 2006]; substrate specificity evaluation, the purified recombinant enzyme exhibits high activity on O-phospho-L-tyrosine [Zhang 2017]; O-phospho-L-tyrosine + H2O -> tyrosine + phosphate [Zhang 2017]; [protein Golgi p230]-tyrosine phosphate + H2O -> [protein Golgi p230]-tyrosine + phosphate [Zhang 2017]

Protein in Trypanosoma brucei: studied in [Bakalara 1995]
Substrates and products in Trypanosoma brucei: 4-nitrophenyl phosphate + H2O -> 4-nitrophenol + phosphate [Bakalara 1995]; Raytide peptide + H2O -> ? + phosphate [Bakalara 1995]
Activators (+) in Trypanosoma brucei: spermidine (activation) [Bakalara 1995]
Inhibitors (-) in Trypanosoma brucei: H3VO4 [Bakalara 1995]; unaffected by okadaic acid [Bakalara 1995]
KM in Trypanosoma brucei: 0.0000025 mM for Raytide peptide [Bakalara 1995]; 3 mM for 4-nitrophenyl phosphate [Bakalara 1995]
Localisation in Trypanosoma brucei: plasma membrane (plasma-membrane bound) [Bakalara 1995]
Source tissue in Trypanosoma brucei: bloodstream form [Bakalara 1995]

Protein in Macaca fascicularis: studied in [Swarbrick 2009]
Inhibitors (-) in Macaca fascicularis: ISIS 113715 (PTP-1B antisense oligonucleotide ISIS 113715 dose-dependently inhibits PTP-1B mRNA and protein expression, although ISIS 113715 reduces PTP-1B protein levels by greater than 90%, no effects are observed on protein levels of TC-PTPase) [Swarbrick 2009]
IC50 in Macaca fascicularis: 0.00001 mM for ISIS 113715 (IC50 less than 0.00001 mM) [Swarbrick 2009]
Source tissue in Macaca fascicularis: adipose tissue [Swarbrick 2009]; hepatocyte [Swarbrick 2009]; liver [Swarbrick 2009]
Application in Macaca fascicularis: medicine (PTP-1B antagonizes insulin signaling and is a potential therapeutic target for insulin resistance associated with obesity and type 2 diabetes) [Swarbrick 2009]
Names used in Macaca fascicularis: protein tyrosine phosphatase-1B [Swarbrick 2009]; PTP-1B [Swarbrick 2009]; TC-PTPase ยด [Swarbrick 2009]

Protein in Cotesia vestalis bracovirus: i.e. CvBV, gene CvBV202. Cotesia vestalis is a solitary endoparasitoid wasp of the larval stage of the diamondback moth, Plutella xylostella, and injects a polydnavirus, CvBV, into its host during oviposition [Shi 2008]
Localisation in Cotesia vestalis bracovirus: in the nuclear and cytoplasmic region of host hematocytes [Shi 2008]
Source tissue in Cotesia vestalis bracovirus: CvBV202 expression has a close relationship with the host's physiological alternations including immunosuppression, modulation of hormone titer, and nutrition metabolism [Shi 2008]
Subunits in Cotesia vestalis bracovirus: x * 59000, SDS-PAGE, x * 37800, about, sequence calculation [Shi 2008]; the enzyme has a protein phosphatase domain and a tyrosine-specific protein phosphatase domain [Shi 2008]
Molecular weight in Cotesia vestalis bracovirus: 37800 Da (x * 59000, SDS-PAGE, x * 37800, about, sequence calculation) [Shi 2008]; 59000 Da (x * 59000, SDS-PAGE, x * 37800, about, sequence calculation) [Shi 2008]
Cloning in Cotesia vestalis bracovirus: gene CvBV202, located on segment S2 of CvBV genome, DNA and amino acid sequence determination and analysis. Host tissue-specific patterns of CvBV202 gene expression, overview. Expression of eGFP-tagged enzyme in Tn-5B1-4 cells via baculovirus transfection [Shi 2008]
Names used in Cotesia vestalis bracovirus: protein tyrosine phosphatase [Shi 2008]; PTP [Shi 2008]

Protein in Francisella tularensis: subspecies Francisella tularensis holarctica [Felts 2006]
Substrates and products in Francisella tularensis: p-nitrophenyl phosphate + H2O -> p-nitrophenol + phosphate [Felts 2006]
Molecular weight in Francisella tularensis: 37200 Da (SDS-PAGE) [Felts 2006]
Crystal structure in Francisella tularensis: hanging drop vapour diffusion method with 10% (v/v) Tascimate, 0.1 M HEPES pH 7.0 and 19% (w/v) PEG 3350 [Felts 2006]
Cloning in Francisella tularensis: expressed in Escherichia coli [Felts 2006]
Purification in Francisella tularensis: HiTrap SP HP cation exchange column chromatography and HiTrap Chelating HP column chromatography [Felts 2006]
Names used in Francisella tularensis: acid phosphatase ortholog (the enzyme share the conserved RHGXRXP motif characteristic of the histidine acid phosphatase family) [Felts 2006]; HAP [Felts 2006]; histidine acid phosphatase [Felts 2006]

Protein in Macaca mulatta: studied in [Swarbrick 2009]
Inhibitors (-) in Macaca mulatta: ISIS 113715 (PTP-1B antisense oligonucleotide ISIS 113715 administration reduces PTP-1B mRNA expression in both liver and adipose tissue by 40-50% but does not affect muscle PTP-1B expression) [Swarbrick 2009]
IC50 in Macaca mulatta: 0.00001 mM for ISIS 113715 (IC50 less than 0.00001 mM) [Swarbrick 2009]
Source tissue in Macaca mulatta: adipose tissue [Swarbrick 2009]; liver [Swarbrick 2009]; muscle [Swarbrick 2009]
Application in Macaca mulatta: medicine (PTP-1B antagonizes insulin signaling and is a potential therapeutic target for insulin resistance associated with obesity and type 2 diabetes) [Swarbrick 2009]
Names used in Macaca mulatta: protein tyrosine phosphatase-1B [Swarbrick 2009]; PTP-1B [Swarbrick 2009]

Protein in Sulfolobus acidocaldarius: Saci_0545 (Q4JB88) (the wild type strain DSM 639 missing 322 bp called MW001) [Reimann 2013]
Natural substrates and products in Sulfolobus acidocaldarius: [protein]-L-tyrosine phosphate + H2O -> [protein]-L-tyrosine + phosphate [Reimann 2013]
Substrates and products in Sulfolobus acidocaldarius: 4-nitrophenyl phosphate + H2O -> 4-nitrophenol + phosphate [Reimann 2013]; TEVGKRI(pY)RLVGDKN + H2O -> TEVGKRIYRLVGDKN + phosphate [Reimann 2013]
KM in Sulfolobus acidocaldarius: 0.53 mM for 4-nitrophenyl phosphate (pH 6.5, 70°C) [Reimann 2013]; 0.53 mM for TEVGKRI(pY)RLVGDKN (pH 6.5, 70°C) [Reimann 2013]
Cloning in Sulfolobus acidocaldarius: expression in Escherichia coli Rosetta (DE3)-RIL [Reimann 2013]
Names used in Sulfolobus acidocaldarius: Saci-PTP (dual specific phosphatase EC 3.1.3.16/EC 3.1.3.48) [Reimann 2013]; Saci0545 (locus name, dual specific phosphatase EC 3.1.3.16/EC 3.1.3.48) [Reimann 2013]

Protein in Bombyx mori: Bmptp-h (Q75T82) [Wang 2016]
Function in Bombyx mori: evolution (among the 36 PTP genes, gene ptp-h, which is proposed to be the origin of baculovirus ptp, belongs to atypical VH1-like dual-specific PTP subset and encodes a catalytic active protein. PTP variants and subfamilies in Bombyx mori, overview) [Wang 2016]; physiological function (recombinant overexpression of enzyme Bmptp-h enhances BmNPV replication in BmE cells. Enzyme BmPTP-h acts as a host factor facilitating baculovirus infection via promoting its DNA replication, the enzyme is involved in the host-virus interactions that control the viral replication) [Wang 2016]
pH optimum in Bombyx mori: 7.5 (assay at) [Wang 2016]
Temperature optimum in Bombyx mori: 30 °C (assay at) [Wang 2016]
Cloning in Bombyx mori: gene Bmptp-h, functional recombinant overexpression of N-terminally FLAG-tagged enzyme in Bombyx mori larvae, transfection via dsRNA injection into larvae or viral infection method, quantitative real-time PCR expression analysis and expression profile of Bmptp-h during the development and in different tissues, overview. Recombinant expression of Flag-tagged BmPTP-h in BmE cells via viral transfection, overexpression of Bmptp-h enhances Bombyx mori nucleopolyhedrovirus (BmNPV) replication in BmE cells [Wang 2016]
Names used in Bombyx mori: Bmptp-h [Wang 2016]; protein tyrosine phosphatase [Wang 2016]; PTP [Wang 2016]

Protein in Synechocystis sp. PCC 6803: slr0328 (Q55535) [Pereira 2019]
Substrates and products in Synechocystis sp. PCC 6803: H2O + O-phospho-L-tyrosyl-[Wzc] -> L-tyrosyl-[Wzc] + phosphate (Wzb dephosphorylates protein tyrosine kinase Wzc) [Pereira 2019]
Function in Synechocystis sp. PCC 6803: physiological function (protein tyrosine kinase Wzc participates in the production of capsular (CPS) and released (RPS) polysaccharides. The phosphorylation state of Wzc is dependent on the activity of phosphatase Wzb. The absence of phosphatase Wzb affects the phosphorylation/dephosphorylation cycles of Wzc, altering released polysaccharides production, and this effect is not replicated when the Y-rich region of Wzc is truncated. The double mutant lacking both Wzc and Wzb activity exhibits 18% decrease in capsular polysaccharides and a 23% increase of released polysaccharides) [Pereira 2019]
Crystal structure in Synechocystis sp. PCC 6803: structure of Wzb to 2.28 A resolution. Wzb has a classical a low molecular weight protein tyrosine phosphatase conformation [Pereira 2019]
Cloning in Synechocystis sp. PCC 6803: expression in Escherichiachia coli [Pereira 2019]
Names used in Synechocystis sp. PCC 6803: EpsB [Pereira 2019]; Slr0328 [Pereira 2019]; Wzb [Pereira 2019]

Protein in Pseudomonas aeruginosa: tpbA (Q9HXC7) [Janczarek 2018]
Natural substrates and products in Pseudomonas aeruginosa: [diguanylate cyclase TpbB]-tyrosine phosphate + H2O -> [diguanylate cyclase TpbB]-tyrosine + phosphate (the substrate is involved in motility, biofilm formation) [Janczarek 2018]; [FHA-1]-tyrosine phosphate + H2O -> [FHA-1]-tyrosine + phosphate [Janczarek 2018]; [protein]-tyrosine phosphate + H2O -> [protein]-tyrosine + phosphate [Janczarek 2018]
Function in Pseudomonas aeruginosa: physiological function (enzyme TpbA is a PPP phosphatase) [Janczarek 2018]
Localisation in Pseudomonas aeruginosa: cytoplasm [Janczarek 2018]
Names used in Pseudomonas aeruginosa: TpbA [Janczarek 2018]

Protein in Mycobacterium tuberculosis H37Rv: ptpA (P9WIA1) [Madhurantakam 2005, Rawls 2009, Margenat 2015]
Natural substrates and products in Mycobacterium tuberculosis H37Rv: [a protein]-tyrosine phosphate + H2O -> [a protein]-tyrosine + phosphate [Margenat 2015]; [ATP synthase]-tyrosine phosphate + H2O -> [ATP synthase]-tyrosine + phosphate [Margenat 2015]; [cytosolic 6-phosphofructokinase]-tyrosine phosphate + H2O -> [cytosolic 6-phosphofructokinase]-tyrosine + phosphate [Margenat 2015]; [sulfide quinone oxidoreductase]-tyrosine phosphate + H2O -> [sulfide quinone oxidoreductase]-tyrosine + phosphate [Margenat 2015]; [trifunctional enzyme]-tyrosine phosphate + H2O -> [trifunctional enzyme]-tyrosine + phosphate [Margenat 2015]

Protein in Leishmania sp.: bifunctional antimonate reductase/protein tyrosine phosphatase [Zhou 2006]
Reaction and mechanism in Leishmania sp.: [a protein]-tyrosine phosphate + H2O = [a protein]-tyrosine + phosphate (motif H74C(X)5R81 is involved in catalysis) [Zhou 2006]
Inhibitors (-) in Leishmania sp.: antimonate (inhibition of protein tyrosine phosphatase activity) [Zhou 2006]; arsenate (inhibition of protein tyrosine phosphatase activity) [Zhou 2006]; orthovanadate (inhibition of protein tyrosine phosphatase activity) [Zhou 2006]
Names used in Leishmania sp.: LmACR2 [Zhou 2006]

Protein in Arabidopsis thaliana: studied in [Ghelis 2008]
Natural substrates and products in Arabidopsis thaliana: PTP is an element of the abscisic acid signaling pathway that leads to stomatal closure [Ghelis 2008]
Inhibitors (-) in Arabidopsis thaliana: Phenylarsine oxide (specific inhibitor of protein Tyr phosphatase activity) [Ghelis 2008]
Source tissue in Arabidopsis thaliana: seed [Ghelis 2008]
Names used in Arabidopsis thaliana: protein Tyr phosphatase [Ghelis 2008]; PTP [Ghelis 2008]

Protein in Bdellovibrio bacteriovorus HD100: Bd1204 (Q6MNP0) [Gruninger 2014]
Substrates and products in Bdellovibrio bacteriovorus HD100: 4-nitrophenyl phosphate + H2O -> 4-nitrophenol + phosphate [Gruninger 2014]; ADP + H2O -> ? [Gruninger 2014]; ATP + H2O -> ? [Gruninger 2014]; D-fructose 1,6-diphosphate + H2O -> ? [Gruninger 2014]; the enzyme does not display catalytic activity against some common protein tyrosine phosphatase substrates (O-nitrophenyl beta-D-galactopyranoside, O-phospho-L-threonine, D-fructose 6-phosphate, D-ribose 5-phosphate, D-glucose 6-phosphate, D-glucose 1-phosphate) but is highly specific for hydrolysis of phosphomonoester bonds of inositol hexakisphosphate [Gruninger 2014]

Protein in Streptococcus pneumoniae D39 NCTC 7466: A0A0H2ZQ64 [Ahmad 2018]
Natural substrates and products in Streptococcus pneumoniae D39 NCTC 7466: [a protein]-tyrosine phosphate + H2O -> [a protein]-tyrosine + phosphate [Ahmad 2018]
Substrates and products in Streptococcus pneumoniae D39 NCTC 7466: 4-nitrophenyl phosphate + H2O -> 4-nitrophenol + phosphate [Ahmad 2018]; DADE(pY)LIPQQG + H2O -> DADEYLIPQQG + phosphate (phosphopeptide-2) [Ahmad 2018]; END(pY)INASL + H2O -> ENDYINASL + phosphate (phosphopeptide-1) [Ahmad 2018]; Spd1837 has activity against two phosphotyrosine-containing peptides, phosphopeptide-1 (END(pY)INASL) and phosphopeptide-2 (DADE(pY)LIPQQG), as the mutant protein Spd1837C8S lacks activity against these two phosphotyrosine-containing phosphopeptides [Ahmad 2018]

Protein in Mycobacterium tuberculosis ATCC 25618: ptpA (P9WIA1) [Margenat 2015]
Natural substrates and products in Mycobacterium tuberculosis ATCC 25618: [a protein]-tyrosine phosphate + H2O -> [a protein]-tyrosine + phosphate [Margenat 2015]; [ATP synthase]-tyrosine phosphate + H2O -> [ATP synthase]-tyrosine + phosphate [Margenat 2015]; [cytosolic 6-phosphofructokinase]-tyrosine phosphate + H2O -> [cytosolic 6-phosphofructokinase]-tyrosine + phosphate [Margenat 2015]; [sulfide quinone oxidoreductase]-tyrosine phosphate + H2O -> [sulfide quinone oxidoreductase]-tyrosine + phosphate [Margenat 2015]; [trifunctional enzyme]-tyrosine phosphate + H2O -> [trifunctional enzyme]-tyrosine + phosphate [Margenat 2015]

Protein in Tetronarce californica: studied in [Mei 1994]
Natural substrates and products in Tetronarce californica: nicotinic acetylcholine receptor + H2O -> ? (i.e. nAChR) [Mei 1994]
Substrates and products in Tetronarce californica: fatty acid binding protein + H2O -> ? + phosphate (i.e. ppI5) [Mei 1994]; nicotinic acetylcholine receptor + H2O -> ? + phosphate (i.e. nAChR) [Mei 1994]
Source tissue in Tetronarce californica: electric organ [Mei 1994]

References:
[Li 1996] Li, Y.; Strohl, W.R. Cloning, purification, and properties of a phosphotyrosine protein phosphatase from Streptomyces coelicolor A3(2) (1996), J. Bacteriol., 178, 136-142.
[Grangeasse 1998] Grangeasse, C.; Doublet, P.; Vincent, C.; Vaganay, E.; Riberty, M.; Duclos, B.; Cozzone, A.J. Functional characterization of the low-molecular-mass phosphotyrosine-protein phosphatase of Acinetobacter johnsonii (1998), J. Mol. Biol., 278, 339-347.
[Bakalara 1995] Bakalara, N.; Seyfang, A.; Davis, C.; Baltz, T. Characterization of a life-cycle-stage-regulated membrane protein tyrosine phosphatase in Trypanosoma brucei (1995), Eur. J. Biochem., 234, 871-877.
[Mei 1994] Mei, L.; Liao, K.; Huganir, R.L. Characterization of substrate specificity of the protein tyrosine phosphatase purified from the electric organ of Torpedo californica (1994), Neurosci. Lett., 182, 21-24.
[Madhurantakam 2005] Madhurantakam, C.; Rajakumara, E.; Mazumdar, P.A.; Saha, B.; Mitra, D.; Wiker, H.G.; Sankaranarayanan, R.; Das, A.K. Crystal structure of low-molecular-weight protein tyrosine phosphatase from Mycobacterium tuberculosis at 1.9-A resolution (2005), J. Bacteriol., 187, 2175-2181.
[Zhou 2006] Zhou, Y.; Bhattacharjee, H.; Mukhopadhyay, R. Bifunctional role of the leishmanial antimonate reductase LmACR2 as a protein tyrosine phosphatase (2006), Mol. Biochem. Parasitol., 148, 161-168.
[Felts 2006] Felts, R.L.; Reilly, T.J.; Calcutt, M.J.; Tanner, J.J. Crystallization of a newly discovered histidine acid phosphatase from Francisella tularensis (2006), Acta Crystallogr. Sect. F, 62, 32-35.
[Li 2006] Li, Z.; Wang, Z.; Peng, G.; Yin, Y.; Zhao, H.; Cao, Y.; Xia, Y. Purification and characterization of a novel thermostable extracellular protein tyrosine phosphatase from Metarhizium anisopliae strain CQMa102 (2006), Biosci. Biotechnol. Biochem., 70, 1961-1968.
[Pendyala 2008] Pendyala, P.R.; Ayong, L.; Eatrides, J.; Schreiber, M.; Pham, C.; Chakrabarti, R.; Fidock, D.A.; Allen, C.M.; Chakrabarti, D. Characterization of a PRL protein tyrosine phosphatase from Plasmodium falciparum (2008), Mol. Biochem. Parasitol., 158, 1-10.
[Chu 2007] Chu, H.M.; Wang, A.H. Enzyme-substrate interactions revealed by the crystal structures of the archaeal Sulfolobus PTP-fold phosphatase and its phosphopeptide complexes (2007), Proteins, 66, 996-1003.
[Swarbrick 2009] Swarbrick, M.M.; Havel, P.J.; Levin, A.A.; Bremer, A.A.; Stanhope, K.L.; Butler, M.; Booten, S.L.; Graham, J.L.; McKay, R.A.; Murray, S.F.; Watts, L.M.; Monia, B.P.; Bhanot, S. Inhibition of protein tyrosine phosphatase-1B (PTP-1B) with antisense oligonucleotides improves insulin sensitivity and increases adiponectin concentrations in monkeys (2009), Endocrinology, 150, 1670-1679.
[Dahche 2009] Dahche, H.; Abdullah, A.; Ben Potters, M.; Kennelly, P.J. A PPM-family protein phosphatase from the thermoacidophile Thermoplasma volcanium hydrolyzes protein-bound phosphotyrosine (2009), Extremophiles, 13, 371-377.
[Ghelis 2008] Ghelis, T.; Bolbach, G.; Clodic, G.; Habricot, Y.; Miginiac, E.; Sotta, B.; Jeannette, E. Protein tyrosine kinases and protein tyrosine phosphatases are involved in abscisic acid-dependent processes in Arabidopsis seeds and suspension cells (2008), Plant Physiol., 148, 1668-1680.
[Rawls 2009] Rawls, K.A.; Lang, P.T.; Takeuchi, J.; Imamura, S.; Baguley, T.D.; Grundner, C.; Alber, T.; Ellman, J.A. Fragment-based discovery of selective inhibitors of the Mycobacterium tuberculosis protein tyrosine phosphatase PtpA (2009), Bioorg. Med. Chem. Lett., 19, 6851-6854.
[Araki 2008] Araki, T.; Langenick, J.; Gamper, M.; Firtel, R.A.; Williams, J.G. Evidence that DIF-1 and hyper-osmotic stress activate a Dictyostelium STAT by inhibiting a specific protein tyrosine phosphatase (2008), Development, 135, 1347-1353.
[Krishnamurthy 2008] Krishnamurthy, D.; Karver, M.R.; Fiorillo, E.; Orru, V.; Stanford, S.M.; Bottini, N.; Barrios, A.M. Gold(I)-mediated inhibition of protein tyrosine phosphatases: a detailed in vitro and cellular study (2008), J. Med. Chem., 51, 4790-4795.
[Shi 2008] Shi, M.; Chen, Y.F.; Yao, Y.; Huang, F.; Chen, X.X. Characterization of a protein tyrosine phosphatase gene CvBV202 from Cotesia vestalis polydnavirus (CvBV) (2008), Virus Genes, 36, 595-601.
[Reimann 2013] Reimann, J.; Esser, D.; Orell, A.; Amman, F.; Pham, T.K.; Noirel, J.; Lindas A.C.; Bernander, R.; Wright, P.C.; Siebers, B.; Albers, S.V. Archaeal signal transduction: impact of protein phosphatase deletions on cell size, motility, and energy metabolism in Sulfolobus acidocaldarius (2013), Mol. Cell. Proteomics, 12, 3908-3923.
[Gruninger 2014] Gruninger, R.J.; Thibault, J.; Capeness, M.J.; Till, R.; Mosimann, S.C.; Sockett, R.E.; Selinger, B.L.; Lovering, A.L. Structural and biochemical analysis of a unique phosphatase from Bdellovibrio bacteriovorus reveals its structural and functional relationship with the protein tyrosine phosphatase class of phytase (2014), PLoS ONE, 9, e94403.
[Zhang 2017] Zhang, X.; Yang, S.; Li, X.; Zhu, P.; Xie, E.; Li, Z. Expression, purification, and characterization of a novel acid phosphatase that displays protein tyrosine phosphatases activity from Metarhizium anisopliae strain CQMa102 (2017), Biosci. Biotechnol. Biochem., 81, 2292-2300 .
[Wang 2016] Wang, F.; Xue, R.; Li, X.; Hu, C.; Xia, Q. Characterization of a protein tyrosine phosphatase as a host factor promoting baculovirus replication in silkworm, Bombyx mori (2016), Dev. Comp. Immunol., 57, 31-37 .
[Janczarek 2018] Janczarek, M.; Vinardell, J.M.; Lipa, P.; Karas, M. Hanks-type Serine/threonine protein kinases and phosphatases in bacteria roles in signaling and adaptation to various environments (2018), Int. J. Mol. Sci., 19, 2872-2901 .
[Ahmad 2018] Ahmad, Z.; Morona, R.; Standish, A.J. In vitro characterization and identification of potential substrates of a low molecular weight protein tyrosine phosphatase in Streptococcus pneumoniae (2018), Microbiology, 164, 697-703 .
[Margenat 2015] Margenat, M.; Labandera, A.M.; Gil, M.; Carrion, F.; Purificacao, M.; Razzera, G.; Portela, M.M.; Obal, G.; Terenzi, H.; Pritsch, O.; Duran, R.; Ferreira, A.M.; Villarino, A. New potential eukaryotic substrates of the mycobacterial protein tyrosine phosphatase PtpA hints of a bacterial modulation of macrophage bioenergetics state (2015), Sci. Rep., 5, 8819 .
[Temel 2013] Temel, D.B.; Dutta, K.; Alphonse, S.; Nourikyan, J.; Grangeasse, C.; Ghose, R. Regulatory interactions between a bacterial tyrosine kinase and its cognate phosphatase (2013), J. Biol. Chem., 288, 15212-15228 .
[Pereira 2019] Pereira, S.; Santos, M.; Leite, J.; Flores, C.; Eisfeld, C.; Buettel, Z.; Mota, R.; Rossi, F.; De Philippis, R.; Gales, L.; Morais-Cabral, J.; Tamagnini, P. The role of the tyrosine kinase Wzc (Sll0923) and the phosphatase Wzb (Slr0328) in the production of extracellular polymeric substances (EPS) by Synechocystis PCC 6803 (2019), MicrobiologyOpen, 8, e00753 .